WASF3 (WAS protein family, member 3)
Signalling relations curated in SPIKE. Organism: Homo sapiens.

Member of: WAS/F (family)
Upstream: MIR200B inhibits (-) WASF3. quantitative RT-PCR [Sossey-Alaoui 2009, PMID 19801681]
Upstream: ABL1 activates (+) WASF3 by phosphorylation [Colicelli 2010, PMID 20841568] [ 0, PMID 17623672]